MIBiG BGC0001575: PZN5, PZN6, PZN7, PZN9 and 2 more

Organism: Ruminococcus sp. 5_1_39BFAA (NCBI taxon 457412)
Biosynthetic class: NRPS, Type I
Locus: NZ_ACII02000003.1, positions 1882321-1912292
Annotation: completeness unknown, quality questionable.

Compounds
PZN5: also called Lumizinone A; C15H18N2O2, 258.1368 Da; class Diketopiperazine; SMILES CC(C)CC1=NC=C(NC1=O)CC2=CC=C(C=C2)O; structure evidence: NMR [doi:10.1016/j.cell.2016.12.021]; database ids npatlas:NPA021513, pubchem:132599737, chebi:225556
PZN6: also called 3-[(2R)-butan-2-yl]-6-[(4-hydroxyphenyl)methyl]-1H-pyrazin-2-one; C15H18N2O2, 258.1368 Da; class Diketopiperazine; SMILES OC1=CC=C(CC(N2)=CN=C([C@H](C)CC)C2=O)C=C1; structure evidence: NMR [doi:10.1016/j.cell.2016.12.021]; database ids pubchem:153449251
PZN7: also called 6-(1H-indol-3-ylmethyl)-3-propan-2-yl-1H-pyrazin-2-one; C16H17N3O, 267.1372 Da; class Diketopiperazine; SMILES CC(C)C1=NC=C(NC1=O)CC2=CNC3=CC=CC=C32; structure evidence: NMR [doi:10.1016/j.cell.2016.12.021]; database ids pubchem:146367979
PZN9: also called 6-(1H-indol-3-ylmethyl)-3-(2-methylpropyl)-1H-pyrazin-2-one; C17H19N3O, 281.1528 Da; class Diketopiperazine; SMILES O=C1NC(CC2=CNC3=C2C=CC=C3)=CN=C1CC(C)C; structure evidence: NMR [doi:10.1016/j.cell.2016.12.021]; database ids pubchem:57295269
PZN10: also called 6-Benzyl-3-isobutylpyrazin-2(1H)-one; C15H18N2O, 242.1419 Da; class Diketopiperazine; SMILES O=C1NC(CC2=CC=CC=C2)=CN=C1CC(C)C; structure evidence: NMR [doi:10.1016/j.cell.2016.12.021]; database ids pubchem:129520970
PZN11: also called 6-benzyl-3-[(2R)-butan-2-yl]-1H-pyrazin-2-one; C15H18N2O, 242.1419 Da; class Diketopiperazine; SMILES O=C1NC(CC2=CC=CC=C2)=CN=C1[C@H](C)CC; structure evidence: NMR [doi:10.1016/j.cell.2016.12.021]; database ids pubchem:153449252

Genes, in cluster order
RSAG_RS12235 (WP_008704367.1; 69 aa, - strand): DUF6219 family protein
RSAG_RS19580 (WP_008704366.1; 43 aa, - strand): hypothetical protein
RSAG_RS12240 (WP_008704365.1; 130 aa, + strand): aspartate 1-decarboxylase. EC 4.1.1.11
panC (RSAG_RS12245, WP_008704364.1; 279 aa, + strand): pantoate--beta-alanine ligase
RSAG_RS12250 (WP_008704363.1; 327 aa, + strand): bile acid:sodium symporter family protein
RSAG_RS12255 (WP_020993838.1; 464 aa, - strand): helix-turn-helix domain-containing protein
RSAG_RS12260 (WP_020993839.1; 936 aa, + strand): acetoacetate decarboxylase family protein. predicted role: biosynthetic, additional; domains Pyr_redox_2
RSAG_RS12265 (WP_008704360.1; 251 aa, + strand): SDR family NAD(P)-dependent oxidoreductase. predicted role: biosynthetic, additional; domain order PKS_KR
RSAG_RS12270 (WP_008704359.1; 563 aa, + strand): transposase
RSAG_RS19585 (WP_008704358.1; 43 aa, + strand): hypothetical protein
RSAG_RS12275 (WP_242832785.1; 233 aa, + strand): toll/interleukin-1 receptor domain-containing protein
RSAG_RS12280 (WP_044952088.1; 147 aa, + strand): VanZ family protein
RSAG_RS12285 (WP_008704353.1; 278 aa, + strand): deoxyribonuclease IV. EC 3.1.21.2
RSAG_RS12290 (WP_020993842.1; 126 aa, + strand): hypothetical protein
RSAG_RS12295 (WP_020993843.1; 623 aa, + strand): PQQ-binding-like beta-propeller repeat protein
RSAG_RS12300 (WP_008704346.1; 581 aa, + strand): MATE family efflux transporter. predicted role: transport
RSAG_RS12305 (WP_020993844.1; 2994 aa, + strand): non-ribosomal peptide synthetase. predicted role: biosynthetic; domain order AMP-binding - PP-binding - Condensation_LCL - AMP-binding - PP-binding - Condensation_LCL - AMP-binding - PCP - NAD_binding_4
RSAG_RS12310 (WP_008704342.1; 100 aa, + strand): STAS domain-containing protein
RSAG_RS12315 (WP_008704340.1; 215 aa, + strand): 4'-phosphopantetheinyl transferase superfamily protein. predicted role: biosynthetic, additional; domain order ACPS

Assembly line
Modules named Unk have no recorded position, so they may be out of order or listed twice.
Module Unk01 on RSAG_RS12305 (NRPS type1): adenylation selecting valine, leucine, isoleucine, phenylalanine, tryptophan, tyrosine [Mass spectrometry; Knock-out studies]
Module Unk02 on RSAG_RS12305 (NRPS type1): adenylation selecting valine, leucine, isoleucine, phenylalanine, tryptophan, tyrosine [Mass spectrometry; Knock-out studies]
Module Unk03 on RSAG_RS12305 (NRPS type1): adenylation selecting valine, leucine, isoleucine, phenylalanine, tryptophan, tyrosine [Mass spectrometry; Knock-out studies]

References: PMID 28111075, doi:10.1016/j.cell.2016.12.021